Organism: Saccharomyces cerevisiae S288C
Assembly: Heterodimer

Components:
TRM112 (Multifunctional methyltransferase subunit TRM112, UniProt P53738), 1 copy
MTQ2 (eRF1 methyltransferase catalytic subunit MTQ2, UniProt Q03920), 1 copy

EC: 2.1.1
Evidence: physical interaction evidence used in manual assertion (ECO:0000353); intact:EBI-11702657
References: PMID 28134793, PMID 17008308

Complex: MTQ2-TRM112 eRF1 methyltransferase complex
Complex Portal accession: CPX-418
Also called: S-adenosylmethionine-dependent eRF1 methyltransferase complex; S-adenosylmethionine-dependent methyltransferase complex; S-adenosyl-L-methionine-dependent methyltransferase complex; SAM-dependent methyltransferase complex

S-adenosylmethionine-dependent methyltransferase responsible for methylating Gln-182 present in the conserved GGQ motif of the eRF1 subunit of the class 1 peptide chain release factor eRF1-eRF3 complex. Methylation occurs in the presence of GTP. This terminates the translation of nascent peptides in response to the termination codons UAA, UAG and UGA. Uses S-adenosyl L-methionine as methyl donor.

Properties: MW = 40.8 kDa

Gene Ontology: protein methyltransferase activity (GO:0008276); positive regulation of DNA-templated transcription, termination (GO:0060566); eRF1 methyltransferase complex (GO:0035657); S-adenosylmethionine-dependent methyltransferase activity (GO:0008757); ribosome (GO:0005840)